Text mining of the figure suggests these Homo sapiens genes: PLA2G10, PTGDS, MT-CO2, PTGS1, PTGES3, CPA3, EPHX2, GGT6, ALOX12B, ALOX12, ALOX15B, GPX6, LTA4H

Caption: Biochemical network of arachidonic acid metabolism. Combined transcriptomic and metabolic network analysis of differences in arachidonic acid metabolism between VAT and SAT adipose tissues. Metabolites are illustrated as circles; genes are illustrated as squares. Significant (FDR <0.05) members of the network are colored red or green (higher or lower in VAT, respectively). Node size is proportional to fold change. No oxylipins, prostaglandins, or leukotrienes were measured in this study, but orange indicates a predicted alteration in abundances in VAT based on the combined measured metabolic network. Blue indicates a group of multiple metabolites being accepted as substrate/product. FDR, false discovery rate; LPE, lysophosphatidylethanolamine; PE, phosphatidylethanolamine; SAT, subcutaneous adipose tissue; VAT, visceral adipose tissue.
Paper: Metabolomics and transcriptomics identify pathway differences between visceral and subcutaneous adipose tissue in colorectal cancer patients: the ColoCare study. David B Liesenfeld, et al. Am J Clin Nutr. 2015 Aug;102(2):433-443. PMC4515859, F3
Pathway figure: Biochemical network of arachidonic acid metabolism
